Kinetic measurements of one enzymatic reaction
Arthrobacter sp.: 4-hydroxybenzoyl-CoA thioesterase (EC 3.1.2.23), fcbC (Q04416). Source: Characterization of the 4-hydroxybenzoyl-coenzyme A thioesterase from Arthrobacter sp. strain SU (PMID 12732540).
  - forward direction; rate law Michaelis-Menten; recombinant; pH 7.5, 25 °C; kcat/Km(4-Hydroxybenzoyl-CoA) 5.4e+06 M^-1 s^-1, kcat 6.7 ± 0.1 s^-1, Km(4-Hydroxybenzoyl-CoA) 1.24e-06 ± 6e-08 M, concentration(4-Hydroxybenzoyl-CoA) 1.2e-06 to 4.6e-06 M, concentration(unknown compound) 1.8e-09 M
Arthrobacter sp.: 4-hydroxybenzoyl-CoA thioesterase (EC 3.1.2.23), fcbC (Q04416). Source: The structure of 4-hydroxybenzoyl-CoA thioesterase from arthrobacter sp. strain SU (PMID 12907670).
  - forward direction; inhibited by 4-Hydroxyphenacyl-CoA; rate law Competitive inhibition; pH 7.5, 25 °C; concentration(unknown compound) 3e-09 M, concentration(4-Hydroxybenzoyl-CoA) 1e-06 to 1e-05 M, Ki(4-Hydroxyphenacyl-CoA) 3e-09 ± 3e-10 M, concentration(4-Hydroxyphenacyl-CoA) 1.85e-09 to 3.7e-08 M
  - forward direction; inhibited by 4-Hydroxybenzyl-CoA; rate law Competitive inhibition; pH 7.5, 25 °C; concentration(unknown compound) 3e-09 M, concentration(4-Hydroxybenzoyl-CoA) 1e-06 to 1e-05 M, concentration(4-Hydroxybenzyl-CoA) 3.8e-07 to 3.8e-06 M, Ki(4-Hydroxybenzyl-CoA) 6e-07 ± 1e-07 M
Bacillus halodurans: 4-hydroxybenzoyl-CoA thioesterase (EC 3.1.2.23), BH1999 (Q9KBC9). Source: The BH1999 protein of Bacillus halodurans C-125 is gentisyl-coenzyme A thioesterase (PMID 14702308).
  - forward direction; rate law Michaelis-Menten; recombinant; pH 7.5, 25 °C; Km(4-Hydroxybenzoyl-CoA) 0.00012 ± 2e-05 M, kcat/Km(4-Hydroxybenzoyl-CoA) 360 M^-1 s^-1, kcat 0.042 ± 0.002 s^-1, concentration(unknown compound) 2.5e-07 M
Escherichia coli: Thiolester hydrolases (EC 3.1.2), entH (P0A8Y8). Source: In vitro kinetic analysis of substrate specificity in enterobactin biosynthetic lower pathway enzymes provides insight into the biochemical function of the hot dog-fold thioesterase EntH (PMID 19119850).
  - forward direction; rate law Michaelis-Menten; recombinant; pH 7.5, 25 °C; Km(4-Hydroxybenzoyl-CoA) 2.1e-05 ± 2e-06 M, kcat 1.55 ± 0.05 s^-1
Homo sapiens: palmitoyl-CoA hydrolase (EC 3.1.2.2), THEM4 (Q5T1C6). Source: The Akt C-terminal modulator protein is an acyl-CoA thioesterase of the Hotdog-Fold family (PMID 19453107).
  - forward direction
  values for mutant delta39 C-terminal His6-tag, pH 7.5, 25.0 °C: Km(4-Hydroxybenzoyl-CoA) 2.9e-05 M, kcat(4-Hydroxybenzoyl-CoA) 0.29 s^-1, kcat/Km(4-Hydroxybenzoyl-CoA) 1e+04 M^-1 s^-1
Homo sapiens: palmitoyl-CoA hydrolase (EC 3.1.2.2), THEM4 (Q5T1C6). Source: Correlation of structure and function in the human hotdog-fold enzyme hTHEM4 (PMID 22871024).
  - forward direction; rate law Product inhibition; recombinant; pH 7.5, 25 °C; kcat 0.29 ± 0.02 s^-1, Ki(Coenzyme A) 8.1e-05 ± 1e-06 M, concentration(unknown compound) 3e-07 M, concentration(4-Hydroxybenzoyl-CoA) 1e-05 to 0.00015 M, Km(4-Hydroxybenzoyl-CoA) 2.9e-05 ± 4e-06 M, concentration(Coenzyme A) 0 to 0.00015 M
Pseudomonas reinekei: 4-hydroxybenzoyl-CoA thioesterase (EC 3.1.2.23), P56653. Source: Kinetic, Raman, NMR, and site-directed mutagenesis studies of the Pseudomonas sp. strain CBS3 4-hydroxybenzoyl-CoA thioesterase active site (PMID 12220180).
  - forward direction; inhibited by 4-Hydroxyphenacyl-CoA; rate law Competitive inhibition; recombinant; pH 7.5, 25 °C; kcat 18 s^-1, Kd(4-Hydroxyphenacyl-CoA) 3.4e-07 M, Ki(4-Hydroxyphenacyl-CoA) 1.4e-06 M, concentration(4-Hydroxybenzoyl-CoA) 3e-06 to 6e-05 M, Km(4-Hydroxybenzoyl-CoA) 6e-06 M
  - forward direction; inhibited by 4-Hydroxyphenacyl-CoA
  - forward direction; rate law Michaelis-Menten; recombinant; pH 7.5, 25 °C; Km(4-Hydroxybenzoyl-CoA) 6e-06 M, concentration(4-Hydroxybenzoyl-CoA) 3e-06 to 6e-05 M, kcat 18 s^-1
  - forward direction
  - forward direction; rate law Competitive product inhibition; recombinant; pH 7.5, 25 °C; concentration(4-Hydroxybenzoyl-CoA) 3e-06 to 6e-05 M, Km(4-Hydroxybenzoyl-CoA) 6e-06 M, kcat 18 s^-1, Ki(Coenzyme A) 0.00037 M
Pseudomonas sp.: 4-hydroxybenzoyl-CoA thioesterase (EC 3.1.2.23).
  - forward direction; rate law Michaelis-Menten; recombinant; pH 7.5, 25 °C; Km(4-Hydroxybenzoyl-CoA) 4.5e-06 ± 2e-07 M, kcat/Km(4-Hydroxybenzoyl-CoA) 1.5e+06 M^-1 s^-1, kcat 6.8 ± 0.1 s^-1, concentration(unknown compound) 1.6e-07 M, concentration(4-Hydroxybenzoyl-CoA) 2e-06 to 2e-05 M
  - forward direction; rate law Michaelis-Menten; recombinant; pH 8.5, 25 °C; Km(4-Hydroxybenzoyl-CoA) 2.8e-06 ± 9e-07 M, kcat 12 ± 1 s^-1, concentration(unknown compound) 1.6e-07 M, concentration(4-Hydroxybenzoyl-CoA) 2e-06 to 2e-05 M
Pseudomonas sp.: 4-hydroxybenzoyl-CoA thioesterase (EC 3.1.2.23), P56653. Source: Structure-activity analysis of base and enzyme-catalyzed 4-hydroxybenzoyl coenzyme A hydrolysis (PMID 16962159).
  - forward direction; rate law Michaelis-Menten; recombinant; pH 7.5, 25 °C; concentration(unknown compound) 5.4e-06 M, kcat 18.3 ± 0.3 s^-1, Km(4-Hydroxybenzoyl-CoA) 6e-06 ± 4e-07 M, kcat/Km(4-Hydroxybenzoyl-CoA) 3.1e+06 M^-1 s^-1
  - forward direction

Reaction: H2O + 4-Hydroxybenzoyl-CoA <-> Coenzyme A + 4-Hydroxybenzoate (SABIO-RK)